Hexosamine pathway for biosynthesis of UDP-GlcNAc and UDP-GalNAc
The eggshell is required for meiotic fidelity, polar-body extrusion and polarization of the C. elegans embryo. Wendy L Johnston, et al. BMC Biol. 2006;4:35-35. PMC1635065, F1

Hexosamine pathway for biosynthesis of UDP-GlcNAc and UDP-GalNAc. Fructose 6-phosphate enters glycolysis by conversion to fructose 1,6-diphosphate, catalyzed by 6-phosphofructokinase, or enters the hexosamine pathway by conversion to glucosamine 6-phosphate, catalyzed by glucosamine-fructose 6-phosphate aminotransferase (GFAT). Two enzymes required for UDP-GlcNAc synthesis (glutamine synthetase-5 (GLN-5)) and glucosamine 6-phosphate N-acetyltransferase-2 (GNA-2)) are targets of GLD-1 translational repression in C. elegans (shown by a gold oval encompassing the mRNA). C. elegans homologues are in brackets; those underlined are oogenesis enriched [56] and have an osmotically-sensitive embryonic lethal phenotype by RNAi [20]; this study.

Possible Caenorhabditis elegans genes, matched automatically to the figure's text: gln-5, gna-2, gna-1, chs-2, chs-1
